EC 2.7.11.10: IkappaB kinase

Reaction catalysed:
- L-seryl-[I-kappa-B protein] + ATP = O-phospho-L-seryl-[I-kappa-B protein] + ADP + H(+)
Other names: CHUK; IKBKA; IKBKB; IKK; IKK-1; IKK-2; inhibitor of NFkappaB kinase; TANK-binding kinase 1; TBK1
Comments:
- Phosphorylates IkappaB proteins at specific serine residues, which marks them for destruction via the ubiquitination pathway.
- Subsequent degradation of the IkappaB complex (IKK) activates NF-kappaB, a translation factor that plays an important role in inflammation, immunity, cell proliferation and apoptosis.
- If the serine residues are replaced by threonine residues, the activity of the enzyme is decreased considerably.
- Formerly EC 2.7.1.37.
Class: Transferases (EC 2.-.-.-) > Transferring phosphorus-containing groups (EC 2.7.-.-) > Protein-serine/threonine kinases (EC 2.7.11.-)
Rhea reactions: L-seryl-[I-kappa-B protein] + ATP = O-phospho-L-seryl-[I-kappa-B protein] + ADP + H(+) (RHEA:19073)

Swiss-Prot proteins (14 in 9 organisms):
- Bos taurus (Bovine): CHUK (Q95KV1), IKBKB (Q95KV0)
- Danio rerio (Zebrafish) (Brachydanio rerio): chuk (Q4G3H4)
- Drosophila melanogaster (Fruit fly): IKKbeta (Q9VEZ5)
- Gallus gallus (Chicken): CHUK (Q5ZJB4)
- Homo sapiens (Human): CHUK (O15111), IKBKB (O14920), IKBKE (Q14164)
- Mus musculus (Mouse): Chuk (Q60680), Ikbkb (O88351), Ikbke (Q9R0T8)
- Rattus norvegicus (Rat): Ikbkb (Q9QY78)
- Xenopus laevis (African clawed frog): chuk (Q6GM53)
- Xenopus tropicalis (Western clawed frog) (Silurana tropicalis): chuk (Q28DZ1)
